STAU2 (staufen, RNA binding protein, homolog 2 (Drosophila))
Signalling relations curated in SPIKE. Organism: Homo sapiens.

- Interacts with: CEP126 (Y2H) [PMID 16169070, 17145710]